MNXR96918: Corticosterone transport

Reaction: corticosterone [side 1] = corticosterone [side 2]
Mass and charge balanced. Transport between compartments.
Compounds:
- corticosterone (MNXM730568; chebi:16827), C21H30O4, charge 0, SMILES C[C@]12C[C@H](O)[C@H]3[C@@H](CCC4=CC(=O)CC[C@@]43C)[C@@H]1CC[C@@H]2C(=O)CO

The same reaction in each source database:
- BiGG CRTSTRNt (Corticosterone transport): Corticosterone [cytosol] = Corticosterone [extracellular]
- BiGG CRTSTRNtm (Corticosterone intracellular transport): Corticosterone [mitochondrion] = Corticosterone [cytosol]
- BiGG CRTSTRNtr (Corticosterone intracellular transport): Corticosterone [endoplasmic reticulum] = Corticosterone [cytosol]
- BiGG EX_crtstrn_e (Corticosterone Exchange): Corticosterone [model boundary] = Corticosterone [extracellular]
- VMH CRTSTRNt: corticosterone [extracellular] => corticosterone [cytosol]
- VMH CRTSTRNtm: corticosterone [cytosol] => corticosterone [mitochondrion]
- VMH CRTSTRNtr: corticosterone [cytosol] => corticosterone [endoplasmic reticulum]
